Organism: Danio rerio (Zebrafish) (Brachydanio rerio)

Member: Glycerol-3-phosphate acyltransferase 3-like, gene agpat9l, UniProt A3KGT9, EC 2.3.1.15, 2.3.1.51
  sn-glycerol 3-phosphate + an acyl-CoA = a 1-acyl-sn-glycero-3-phosphate + CoA [RHEA:15325]
  a 1-acyl-sn-glycero-3-phosphate + an acyl-CoA = a 1,2-diacyl-sn-glycero-3-phosphate + CoA [RHEA:19709]
  Location: Endoplasmic reticulum membrane; Multi-pass membrane protein
  Function: May transfer the acyl-group from acyl-coA to the sn-1 position of glycerol-3-phosphate, an essential step in glycerolipid biosynthesis. Also transfers the acyl-group from acyl-coA to the sn-2 position of 1-acyl-sn-glycerol-3-phosphate (lysophosphatidic acid, or LPA), forming 1,2-diacyl-sn-glycerol-3-phosphate (phosphatidic acid, or PA) (By similarity).
Member: Diacylglycerol O-acyltransferase 2, gene dgat2, UniProt Q4V9F0, EC 2.3.1.20, 2.3.1.76
  an acyl-CoA + a 1,2-diacyl-sn-glycerol => a triacyl-sn-glycerol + CoA [RHEA:10868]
  all-trans-retinol + an acyl-CoA => an all-trans-retinyl ester + CoA [RHEA:11488]
  2-(9Z-octadecenoyl)-glycerol + (9Z)-octadecenoyl-CoA => 1,2-di-(9Z-octadecenoyl)-sn-glycerol + CoA [RHEA:37911]
  1,2-di-(9Z-octadecenoyl)-sn-glycerol + (9Z)-octadecenoyl-CoA => 1,2,3-tri-(9Z-octadecenoyl)-glycerol + CoA [RHEA:38219]
  all-trans-retinol + hexadecanoyl-CoA => all-trans-retinyl hexadecanoate + CoA [RHEA:38175]
  1-O-(9Z-octadecenyl)-glycerol + (9Z)-octadecenoyl-CoA => 1-O-(9Z-octadecyl)-3-(9Z-octadecenoyl)-glycerol + CoA [RHEA:55340]
  1-(9Z-octadecenoyl)-glycerol + (9Z)-octadecenoyl-CoA => 1,2-di-(9Z-octadecenoyl)-glycerol + CoA [RHEA:37915]
  1,2-di-(9Z-octadecenoyl)-sn-glycerol + hexadecanoyl-CoA => 1,2-di-(9Z)-octadecenoyl-3-hexadecanoyl-sn-glycerol + CoA [RHEA:38163]
  1,3-di-(9Z-octadecenoyl)-glycerol + (9Z)-octadecenoyl-CoA => 1,2,3-tri-(9Z-octadecenoyl)-glycerol + CoA [RHEA:38435]
  2,3-di-(9Z)-octadecenoyl-sn-glycerol + (9Z)-octadecenoyl-CoA => 1,2,3-tri-(9Z-octadecenoyl)-glycerol + CoA [RHEA:38439]
  2-(9Z-octadecenoyl)-glycerol + hexadecanoyl-CoA => 1-hexadecanoyl-2-(9Z-octadecenoyl)-sn-glycerol + CoA [RHEA:38071]
  Location: Endoplasmic reticulum membrane; Multi-pass membrane protein. Lipid droplet. Cytoplasm, perinuclear region
  Function: Essential acyltransferase that catalyzes the terminal and only committed step in triacylglycerol synthesis by using diacylglycerol and fatty acyl CoA as substrates. Required for synthesis and storage of intracellular triglycerides. Probably plays a central role in cytosolic lipid accumulation (By similarity).
Member: Glycerol-3-phosphate acyltransferase 3, gene gpat3, UniProt Q6DG38, EC 2.3.1.15, 2.3.1.51
  sn-glycerol 3-phosphate + an acyl-CoA => a 1-acyl-sn-glycero-3-phosphate + CoA [RHEA:15325]
  a 1-acyl-sn-glycero-3-phosphate + an acyl-CoA => a 1,2-diacyl-sn-glycero-3-phosphate + CoA [RHEA:19709]
  dodecanoyl-CoA + sn-glycerol 3-phosphate => 1-dodecanoyl-sn-glycerol 3-phosphate + CoA [RHEA:35727]
  sn-glycerol 3-phosphate + hexadecanoyl-CoA => 1-hexadecanoyl-sn-glycero-3-phosphate + CoA [RHEA:35723]
  sn-glycerol 3-phosphate + (9Z)-octadecenoyl-CoA => 1-(9Z-octadecenoyl)-sn-glycero-3-phosphate + CoA [RHEA:37199]
  (9Z,12Z)-octadecadienoyl-CoA + sn-glycerol 3-phosphate => 1-(9Z,12Z)-octadecadienoyl-sn-glycero-3-phosphate + CoA [RHEA:37203]
  1-tetradecanoyl-sn-glycerol 3-phosphate + (9Z)-octadecenoyl-CoA => 1-tetradecanoyl-2-(9Z)-octadecenoyl-sn-glycero-3-phosphate + CoA [RHEA:37187]
  1-hexadecanoyl-sn-glycero-3-phosphate + (9Z)-octadecenoyl-CoA => 1-hexadecanoyl-2-(9Z-octadecenoyl)-sn-glycero-3-phosphate + CoA [RHEA:33187]
  1-(9Z-octadecenoyl)-sn-glycero-3-phosphate + (9Z)-octadecenoyl-CoA => 1,2-di-(9Z-octadecenoyl)-sn-glycero-3-phosphate + CoA [RHEA:37131]
  1-(6Z,9Z,12Z-octadecatrienoyl)-sn-glycero-3-phosphate + (9Z)-octadecenoyl-CoA => (6Z,9Z,12Z)-octadecatrienoyl-2-(9Z)-octadecenoyl-sn-glycero-3-phosphate + CoA [RHEA:37179]
  1-(9Z,12Z,15Z)-octadecatrienoyl-sn-glycero-3-phosphate + (9Z)-octadecenoyl-CoA => 1-(9Z,12Z,15Z)-octadecatrienoyl-2-(9Z)-octadecenoyl-sn-glycero-3-phosphate + CoA [RHEA:37139]
  1-(9Z-octadecenoyl)-sn-glycero-3-phosphate + tetradecanoyl-CoA => 1-(9Z)-octadecenoyl-2-tetradecanoyl-sn-glycero-3-phosphate + CoA [RHEA:37171]
  1-(9Z-octadecenoyl)-sn-glycero-3-phosphate + hexadecanoyl-CoA => 1-(9Z)-octadecenoyl-2-hexadecanoyl-sn-glycero-3-phosphate + CoA [RHEA:37143]
  1-(9Z-octadecenoyl)-sn-glycero-3-phosphate + octadecanoyl-CoA => 1-(9Z-octadecenoyl)-2-octadecanoyl-sn-glycero-3-phosphate + CoA [RHEA:37147]
  1-(9Z-octadecenoyl)-sn-glycero-3-phosphate + (9Z,12Z)-octadecadienoyl-CoA => 1-(9Z)-octadecenoyl-2-(9Z,12Z)-octadecadienoyl-sn-glycero-3-phosphate + CoA [RHEA:37159]
  1-(5Z,8Z,11Z,14Z-eicosatetraenoyl)-sn-glycero-3-phosphate + (9Z)-octadecenoyl-CoA => 1-(5Z,8Z,11Z,14Z)-eicosatetraenoyl-2-(9Z)-octadecenoyl-sn-glycero-3-phosphate + CoA [RHEA:37455]
  Location: Endoplasmic reticulum membrane; Multi-pass membrane protein
  Function: Converts glycerol-3-phosphate to 1-acyl-sn-glycerol-3-phosphate (lysophosphatidic acid or LPA) by incorporating an acyl moiety at the sn-1 position of the glycerol backbone. Also converts LPA into 1,2-diacyl-sn-glycerol-3-phosphate (phosphatidic acid or PA) by incorporating an acyl moiety at the sn-2 position of the glycerol backbone. Protects cells against lipotoxicity.
Member: Solute carrier family 25 member 35, gene slc25a35, UniProt A3KPP4
  phosphoenolpyruvate(out) = phosphoenolpyruvate(in) [RHEA:87311]
  a dicarboxylate(in) + sulfate(out) = a dicarboxylate(out) + sulfate(in) [RHEA:76595]
  Location: Mitochondrion inner membrane; Multi-pass membrane protein
  Function: Mediates phosphoenolpyruvate (PEP) efflux across the inner membrane of mitochondria as part of glyceroneogenesis pathway in the liver and adipose tissue. Transports PEP generated via the mitochondrial pyruvate-to-PEP bypass, thereby driving PEP flux required for cytosolic glycerol 3-phosphate and triglyceride synthesis. Controls INS-induced glycerolipid synthesis in adipocytes (By similarity). Most likely operates as an antiporter that exchanges monocarboxylates such as PEP and possibly dicarboxylates and sulfur oxoanions across the inner membrane of mitochondria. PEP transport is gated by mitochondrial membrane potential, although the precise transport mechanism has yet to be fully elucidated (By similarity).
  Evidence for the pathway: by similarity

Pathway: triacylglycerol biosynthesis (glycerolipid metabolism) in Danio rerio (Zebrafish) (Brachydanio rerio).
